# KRT5 (keratin 5)

Organism: Homo sapiens
Source: PhosphoSitePlus regulatory sites

Modified sites with a known effect (1):
- T151 phosphorylation: TVNQSLLtPLNLQID | domain Keratin_2_head | function: molecular association, regulation | process: cytoskeletal reorganization | protein binding: HSP70 (induced) | note: phosphomimetic T150 K5 mutation prevents keratin network formation in the absence of wildtype keratins;  impairs keratin filament network assembly and, conversely, favors disassembly of keratin  filaments    ; keratin filament (KF) network | PMID 29080682

Protein type: Cytoskeletal
UniProt: P13647
